Category: biotinidase
Organism: Homo sapiens
Source: OmniPath, functional category of intercellular communication
Parent category: secreted enzyme

Members (1):
- BTD